EC 2.6.1.99: L-tryptophan-pyruvate aminotransferase (BRENDA)
Reaction: L-tryptophan + pyruvate = Indole-3-pyruvate + L-alanine
Class: Transferases > Transferring nitrogenous groups > Transaminases
Synonyms: SAV3, TAA, TAA1, tryptophan aminotransferase of Arabidopsis, tryptophan aminotransferase of Arabidopsis 1, TRYPTOPHAN AMINOTRANSFERASE OF ARABIDOPSIS1, vl2
BRENDA pathways: tryptophan metabolism
MetaCyc pathways: L-tryptophan degradation VIII (to tryptophol); indole-3-acetate biosynthesis I; indolmycin biosynthesis; terrequinone A biosynthesis

Tao, Y.; Ferrer, J.L.; Ljung, K.; Pojer, F.; Hong, F.; Long, J.A.; Li, L.; Moreno, J.E.; Bowman, M.E.; Ivans, L.J.; Cheng, Y.; Lim, J.; Zhao, Y.; Ballare, C.L.; Sandberg, G.; Noel, J.P.; Chory, J. Rapid synthesis of auxin via a new tryptophan-dependent pathway is required for shade avoidance in plants (2008), Cell, 133, 164-176.
Organisms: Arabidopsis thaliana, Arabidopsis thaliana Col-0
Protein: TAA1 (Q9S7N2) [Arabidopsis thaliana, Arabidopsis thaliana Col-0]
Natural substrates and products: L-tryptophan + pyruvate -> indole-3-pyruvate + L-alanine (SAV3 is specific for L-Trp) [Arabidopsis thaliana, Arabidopsis thaliana Col-0]
Substrates and products: L-tryptophan + pyruvate -> indole-3-pyruvate + L-alanine (L-Trp is the preferred substrate) [Arabidopsis thaliana, Arabidopsis thaliana Col-0]; SAV3 also uses L-Phe, Tyr, Leu, Ala, Met and Gln as substrates in vitro [Arabidopsis thaliana, Arabidopsis thaliana Col-0]
Cofactors: pyridoxal 5'-phosphate [Arabidopsis thaliana]
Function: malfunction (SAV3 mutants are unable to elongate in simulated shade light, phenotypes, overview. Other indole acetic acid biosynthetic pathways cannot compensate for the loss of the SAV3-dependent pathway. sav3 mutants have reduced auxin levels and a diminished auxin response, and sav3 mutants exhibit shorter hypocotyls than WT when grown in simulated shade and partially suppress the constitutive shade avoidance phenotype of a phyB null mutant, sav3-1 plants are shorter and have reduced leaf hyponasty as compared to wild-type plants. The sav3-1 mutant fails to induce shade avoidance syndrome, SAS, in a controlled environment typically used to detect PHYB-mediated SAS responses in light-grown plants) [Arabidopsis thaliana]; SAV3 in silico docking using the crystal structure obtained from SAV3 crystals soaked in L-Phe and co-crystallized with pyridoxal 5'-phosphate, for analyzing substrate and cofactor pecificities, overview [Arabidopsis thaliana]; physiological function (SAV3 is an L-Trp aminotransferase involved in indole 3-acetic acid biosynthesis. SAV3 catalyzes the formation of indole-3-pyruvic acid from L-tryptophan as first step in an auxin biosynthetic pathway. Feedback regulation on SAV3 expression by shade) [Arabidopsis thaliana]
Source tissue: hypocotyl [Arabidopsis thaliana]; leaf (high expression level of SAV3) [Arabidopsis thaliana]; SAV3 has a localized and dynamic expression pattern [Arabidopsis thaliana]; seedling [Arabidopsis thaliana]
Subunits: SAV3 contains a C-terminal alliinase/aminotransferase domain [Arabidopsis thaliana]
pH optimum: 8.8 [Arabidopsis thaliana]
Temperature optimum: 55 °C [Arabidopsis thaliana]
Cloning: gene sav3, DNA and amino acid sequence deterination and analysis, SAV3 has a localized and dynamic expression pattern [Arabidopsis thaliana]
Names used: SAV3 [Arabidopsis thaliana]

Stepanova, A.N.; Robertson-Hoyt, J.; Yun, J.; Benavente, L.M.; Xie, D.Y.; Dolezal, K.; Schlereth, A.; Juergens, G.; Alonso, J.M. TAA1-mediated auxin biosynthesis is essential for hormone crosstalk and plant development (2008), Cell, 133, 177-191.
Organisms: Arabidopsis thaliana, Arabidopsis thaliana Col-0
Protein: TAA1 (Q9S7N2) (gene wei8) [Arabidopsis thaliana, Arabidopsis thaliana Col-0]
Natural substrates and products: L-tryptophan + pyruvate -> indole-3-pyruvate + L-alanine [Arabidopsis thaliana, Arabidopsis thaliana Col-0]
Cofactors: pyridoxal 5'-phosphate [Arabidopsis thaliana]
Function: evolution (TAA1 encodes a member of a small family of aminotransferases with strong sequence similarity to C-S Lyases) [Arabidopsis thaliana]; malfunction (the ethylene defects of wei8 are dramatically enhanced in the wei8 tar2 double mutants that display a nearly complete lack of response to ACC in roots) [Arabidopsis thaliana]; metabolism (gene wei8 encodes a long-anticipated tryptophan aminotransferase, TAA1, in the essential indole-3-pyruvic acid branch of the auxin biosynthetic pathway, a link between local auxin production, tissue-specific ethylene effects, and organ development exists. TAA1 and TAR2 have overlapping roles in the ethylene response, overview) [Arabidopsis thaliana]; physiological function (gene wei8 encodes a long-anticipated tryptophan aminotransferase, TAA1, in the essential indole-3-pyruvic acid branch of the auxin biosynthetic pathway, a link between local auxin production, tissue-specific ethylene effects, and organ development exists. The IPA route of auxin production is key to generating robust auxin gradients in response to environmental and developmental cues. Proper gynoecium development requires TAA1 and TAR2 function) [Arabidopsis thaliana]
Source tissue: flower [Arabidopsis thaliana]; leaf [Arabidopsis thaliana]; root [Arabidopsis thaliana]; seedling [Arabidopsis thaliana]
Variants: K217A (the TAA1 mutant shows a defect in pyridoxal 5'-phosphate binding) [Arabidopsis thaliana]; phenotypes of multiple mutant combinations, strong ethylene defects of the wei8 tar2 roots and the typical ethylene-triggered differential growth of apical hooks is also blocked in wei8 tar2, wei8 tar2 mutants have reduced levels of auxin [Arabidopsis thaliana]; P166S (wei8-2 utant version of TAA1) [Arabidopsis thaliana]
Names used: TAA1 [Arabidopsis thaliana]; TRYPTOPHAN AMINOTRANSFERASE OF ARABIDOPSIS1 [Arabidopsis thaliana]

He, W.; Brumos, J.; Li, H.; Ji, Y.; Ke, M.; Gong, X.; Zeng, Q.; Li, W.; Zhang, X.; An, F.; Wen, X.; Li, P.; Chu, J.; Sun, X.; Yan, C.; Yan, N.; Xie, D.Y.; Raikhel, N.; Yang, Z.; Stepanova, A.N.; Alonso, J.M.; Guo, H. A small-molecule screen identifies L-kynurenine as a competitive inhibitor of TAA1/TAR activity in ethylene-directed auxin biosynthesis and root growth in Arabidopsis (2011), Plant Cell, 23, 3944-3960.
Organisms: Arabidopsis thaliana, Arabidopsis thaliana Col-0
Protein: TAA1 (Q9S7N2) [Arabidopsis thaliana, Arabidopsis thaliana Col-0]
Natural substrates and products: L-tryptophan + pyruvate -> indole-3-pyruvate + L-alanine [Arabidopsis thaliana, Arabidopsis thaliana Col-0]
Substrates and products: L-kynurenine is an alternate substrate competing with L-tryptophan [Arabidopsis thaliana, Arabidopsis thaliana Col-0]
Cofactors: pyridoxal 5'-phosphate [Arabidopsis thaliana]
Inhibitors (-): L-kynurenine (an alternate substrate, competitively inhibits TAA1/TAR activity, and Kyn treatment mimicks the loss of TAA1/TAR functions. L-kynurenine application represses activity and nuclear accumulation of the EIN3 transcription factor in roots. L-kynurenine effectively and selectively binds to the substrate pocket of TAA1/TAR proteins but not to those of other families of aminotransferases, computational docking and molecular modeling, overview) [Arabidopsis thaliana]
Ki: 0.01152 mM for L-kynurenine (inhibition of TAA1, competitive versus L-Tryp, pH not specificied in the publication, 55°C) [Arabidopsis thaliana]
Function: malfunction (L-kynurenine, being an alternate substrate, competitively inhibits TAA1/TAR activity, and Kyn treatment mimicks the loss of TAA1/TAR functions) [Arabidopsis thaliana]; metabolism (tryptophan aminotransferase of Arabidopsis 1 and tryptopan aminotransferase related, i.e. TAA1 and TAR, are the key enzymes in the indole-3-pyruvic acid pathway of auxin biosynthesis) [Arabidopsis thaliana]
Source tissue: root [Arabidopsis thaliana]; seedling [Arabidopsis thaliana]
Temperature optimum: 55 °C (assay at) [Arabidopsis thaliana]
Cloning: expression of GST-TAA1 in Escherichia coli strain BL21 Star (DE3) pLysS [Arabidopsis thaliana]
Names used: TAA1 [Arabidopsis thaliana]; tryptophan aminotransferase of Arabidopsis 1 [Arabidopsis thaliana]

Stepanova, A.; Yun, J.; Robles, L.; Novak, O.; He, W.; Guo, H.; Ljung, K.; Alonso, J. The Arabidopsis YUCCA1 flavin monooxygenase functions in the indole-3-pyruvic acid branch of auxin biosynthesis (2011), Plant Cell, 23, 3961-3973.
Organisms: Arabidopsis thaliana, Arabidopsis thaliana Col-0
Protein: TAA1 (Q9S7N2) (gene wei8) [Arabidopsis thaliana, Arabidopsis thaliana Col-0]
Natural substrates and products: L-tryptophan + pyruvate -> indole-3-pyruvate + L-alanine [Arabidopsis thaliana, Arabidopsis thaliana Col-0]
Inhibitors (-): L-kynurenine (a potent inhibitor of in vivo TAA1/TAR activity) [Arabidopsis thaliana]
Function: malfunction (significantly lower levels of free for indole 3-acetic acid are detected in the single wei8-2 as well as in the double wei8-2 tar2-1 mutants) [Arabidopsis thaliana]; metabolism (the three gene families, cytochrome P450 79B2/B3, YUCCA or YUC, and tryptophan aminotransferase of Arabidopsis 1/tryptopan aminotransferase related, i.e. TAA1/TAR, in the production of this hormone in the reference plant Arabidopsis thaliana. Each of these three gene families is believed to represent independent routes of auxin biosynthesis. TAA1/TARs and YUCs function in a common linear biosynthetic pathway that is genetically distinct from the CYP79B2/B3 route. In the redefined TAA1-YUC auxin biosynthetic pathway, TAA1/TARs are required for the production of indole-3-pyruvic acid from Trp, whereas YUCs are likely to function downstream, function of TAA1 and TARs is required for indole 3-acetic acid production via YUCs. Enzymatic reactions involved in indole-3-acetic acid production via indole-3-pyruvic acid, overview. The CYP79B2/B3 function is not required for YUC1-mediated auxin production) [Arabidopsis thaliana]; if TAA1/TARs and YUCs work together to produce indole 3-acetic acid, blocking the in vivo activity of TAA1/TARs with L-kynurenine suppresses the high-auxin phenotypes of YUC1ox plants [Arabidopsis thaliana]
Source tissue: root [Arabidopsis thaliana]; seedling [Arabidopsis thaliana]
Variants: construction of wei8 knockout mutants and of wei8-1 and tar2-1 mutants. If TAA1/TARs and YUCs work together to produce indole 3-acetic acid, blocking the in vivo activity of TAA1/TARs with L-kynurenine suppresses the high-auxin phenotypes of YUC1ox plants. The plants expressing the YUC1 cDNA under the control of the TAA1 regulatory sequences display a much stronger root phenotype, characterized by an extremely short root length both in light- and dark-grown seedlings. Significantly lower levels of free for indole 3-acetic acid are detected in the single wei8-2 as well as in the double wei8-2 tar2-1 mutants [Arabidopsis thaliana]
Names used: tryptophan aminotransferase of Arabidopsis 1 [Arabidopsis thaliana]

Phillips, K.; Skirpan, A.; Liu, X.; Christensen, A.; Slewinski, T.; Hudson, C.; Barazesh, S.; Cohen, J.; Malcomber, S.; McSteen, P. Vanishing tassel2 encodes a grass-specific tryptophan aminotransferase required for vegetative and reproductive development in maize (2011), Plant Cell, 23, 550-566.
Organisms: Zea mays
Protein: gene vanishing tassel2, vt2
Natural substrates and products: L-tryptophan + pyruvate -> indole-3-pyruvate + L-alanine
Function: evolution (origin for the vt2/vt2-like clade at least near the base of the grass family and possibly deeper within monocots); malfunction (vt2 mutants have dramatic effects on vegetative and reproductive development, decrease in leaf number in vt2 mutants, reduced tassel length in vt2 mutants is likely due to reduced cell elongation. In addition to male inflorescence defects, vt2 mutants also show severe defects in the female inflorescence, absence of branches and spikelets in vt2 inflorescences. spi1/vt2 double mutants have only a slightly more severe phenotype than vt2 single mutants. Both spi1 and vt2 single mutants exhibit a reduction in free auxin levels, but the spi1/vt2 double mutants do not have a further reduction compared with vt2 single mutants); metabolism (vt2 converts Trp to indole-3-pyruvic acid in one of four hypothesized Trp-dependent auxin biosynthesis pathways. Both spi1 and vt2 function in auxin biosynthesis in maize, possibly in the same pathway rather than independently); physiological function (vt2 functions in axillary meristem formation during inflorescence development, but vt2 does not function in axillary meristem formation during vegetative development)
Source tissue: epidermis (of axillary meristems); flower; inflorescence meristem; stem; vascular system (in the inflorescence stem)
Cloning: gene vt2, DNA and amino acid sequence determination and analysis, positional cloning of vt2, phylogenetic analysis

Mashiguchi, K.; Tanaka, K.; Sakai, T.; Sugawara, S.; Kawaide, H.; Natsume, M.; Hanada, A.; Yaeno, T.; Shirasu, K.; Yao, H.; McSteen, P.; Zhao, Y.; Hayashi, K.; Kamiya, Y.; Kasahara, H. The main auxin biosynthesis pathway in Arabidopsis (2011), Proc. Natl. Acad. Sci. USA, 108, 18512-18517.
Organisms: Arabidopsis thaliana
Protein: TAA1 (Q9S7N2) (gene wei8)
Natural substrates and products: L-tryptophan + pyruvate -> indole-3-pyruvate + L-alanine
Function: metabolism (the TAA family produces indole-3-pyruvic acid, and the YUC family functions in the conversion of indole-3-pyruvic acid to indole 3-acetic acid in Arabidopsis thaliana)
Variants: generation of estradiol-inducible wei8-1 tar2-1 from wei8-1/- tar2-1/+, and wei8-1 tar2-2 from wei8-1/- tar2-2/+ mutants. TAA1 overexpression plants in Arabdopsis thaliana wild-type (TAA1ox) and yuc1D (TAA1ox yuc1D), respectively. TAA1 overexpressing plants do not show apparent phenotypes relative to vector control plants
Names used: TAA; TAA1; tryptophan aminotransferase of Arabidopsis; tryptophan aminotransferase of Arabidopsis 1

Won, C.; Shen, X.; Mashiguchi, K.; Zheng, Z.; Dai, X.; Cheng, Y.; Kasahara, H.; Kamiya, Y.; Chory, J.; Zhao, Y. Conversion of tryptophan to indole-3-acetic acid by TRYPTOPHAN AMINOTRANSFERASES OF ARABIDOPSIS and YUCCAs in Arabidopsis (2011), Proc. Natl. Acad. Sci. USA, 108, 18518-18523.
Organisms: Arabidopsis thaliana
Natural substrates and products: L-tryptophan + pyruvate -> indole-3-pyruvate + L-alanine
Function: malfunction (taa mutants are partially indole-3-pyruvate-deficient, indicating that TAAs are responsible for converting tryptophan to indole-3-pyruvate. Inactivation of TAA1/TIR2 causes root resistance to the auxin transport inhibitor naphthylphthalamic acid); metabolism (tryptophan aminotransferase of Arabidopsis thaliana, TAA, and YUCCA work in the same pathway and that YUC is downstream of TAA. The TAA family of amino transferases converts tryptophan to indole-3-pyruvate, and the YUC family of flavin monooxygenases participates in converting IPA to indole-3-acetic acid, the main auxin in plants); taa mutants show phenotypes including defects in shade avoidance, root resistance to ethylene and N-1-naphthylphthalamic acid, the phenotypes are phenocopied by inactivating YUC genes, overview
Source tissue: root
Variants: construction of taa mutants showing phenotypes including defects in shade avoidance, root resistance to ethylene and N-1-naphthylphthalamic acid, the phenotypess are phenocopied by inactivating YUC genes, overview. Overexpression of YUC1 partially suppresses the shade avoidance defects of taa1 and the sterile phenotypes of the weak but not the strong taa mutants. The auxin overproduction phenotypes of YUC overexpression lines are dependent on active TAA genes. Construcction of wei8 tar2 mutants, phenotypes, overview
Names used: TAA; tryptophan aminotransferase of Arabidopsis 1

Zheng, Z.; Guo, Y.; Novak, O.; Dai, X.; Zhao, Y.; Ljung, K.; Noel, J.; Chory, J. Coordination of auxin and ethylene biosynthesis by the aminotransferase VAS1 (2013), Nat. Chem. Biol., 9, 244-246.
Organisms: Arabidopsis thaliana
Protein: ISS1 (Q9C969)
Substrates and products: L-isoleucine + indole-3-pyruvic acid -> 3-methyl-2-oxopentanoate + L-tryptophan (1% of the activity with L-methionine); L-leucine + indole-3-pyruvic acid -> 2-oxo-4-methylpentanoate + L-tryptophan (1% of the activity with L-methionine); L-methionine + indole-3-pyruvic acid => 2-oxo-4-methylthiobutanoate + L-tryptophan (most catalytically preferred amino donor. No reverse VAS1 activity detected); L-phenylalanine + indole-3-pyruvic acid -> phenylpyruvate + L-tryptophan (21% of the activity with L-methionine); L-tyrosine + indole-3-pyruvic acid -> 3-(4-hydroxyphenyl)-2-oxopropanoate + L-tryptophan (1% of the activity with L-methionine); L-valine + indole-3-pyruvic acid -> 3-methyl-2-oxobutanoate + L-tryptophan (1% of the activity with L-methionine)
Cofactors: pyridoxal 5'-phosphate
Function: physiological function (in a loss-of-function mutant, levels of the phytohormone auxin and the ethylene precursor 1-aminocyclopropane-1-carboxylate are simultaneously increased. VAS1 overexpression reduces plant stature and seed set, and these plants accumulate less auxin than wild-type under shade. VAS1 serves key roles in coordinating the levels of these two vital hormones. VAS1 and tryptophan aminotransferases Sav3 catalyze opposing reactions with respect to 3-IPA formation. In response to shade, Vas1/Sav3 double mutant plants have longer hypocotyls and petioles than sav3 single mutants. When grown in continuous white light, Vas1 or Vas1/Sav3 mutant seedlings display elongated hypocotyls and petioles, with increased leaf hyponasty, decreased leaf area)
Localisation: cytoplasm
Names used: At1g80360; F5I6.11; Vas1

Yoshikawa, T.; Ito, M.; Sumikura, T.; Nakayama, A.; Nishimura, T.; Kitano, H.; Yamaguchi, I.; Koshiba, T.; Hibara, K.; Nagato, Y.; Itoh, J. The rice FISH BONE gene encodes a tryptophan aminotransferase, which affects pleiotropic auxin-related processes (2014), Plant J., 78, 927-936.
Organisms: Oryza sativa Japonica Group
Function: physiological function (loss of FIB function results in pleiotropic abnormal phenotypes, such as small leaves with large lamina joint angles, abnormal vascular development, small panicles, abnormal organ identity and defects in root development, together with a reduction in internal indole-3-acetic acid levels. Auxin sensitivity and polar transport activity are altered in the FIB mutant)
Names used: FIB

Narukawa-Nara, M.; Nakamura, A.; Kikuzato, K.; Kakei, Y.; Sato, A.; Mitani, Y.; Yamasaki-Kokudo, Y.; Ishii, T.; Hayashi, K.I.; Asami, T.; Ogura, T.; Yoshida, S.; Fujioka, S.; Kamakura, T.; Kawatsu, T.; Tachikawa, M.; Soeno, K.; Shimada, Y. Aminooxy-naphthylpropionic acid and its derivatives are inhibitors of auxin biosynthesis targeting L-tryptophan aminotransferase: structure-activity relationships (2016), Plant J., 87, 245-257.
Organisms: Arabidopsis thaliana
Protein: TAA1 (Q9S7N2)
Inhibitors (-): (2S)-2-(aminooxy)-3-(naphthalen-2-yl)propanoic acid (competitive. Arabidopsis thaliana seedlings treated with the compound show typical auxin-deficient phenotypes, which are reversed by exogenous indole-3-acetic acid); L-alpha-aminooxy-phenylpropionic acid (target compound for inhibitor synthesis); synthesis of inhibitors based on L-alpha-aminooxy-phenylpropionic acid. The aminooxy and carboxy groups of the compound are essential for inhibition of TAA1 in vitro. Inhibitory activity of the compounds is correlated with their binding energy with TAA1. The active compounds reduce the endogenous indole-3-acetic acid content upon application to Arabidopsis thaiana seedlings
IC50: 0.000077 mM for (2S)-2-(aminooxy)-3-(naphthalen-2-yl)propanoic acid (pH 8.5, 35°C)
Crystal structure: molecular docking of inhibitors (2S)-2-(aminooxy)-3-(naphthalen-2-yl)propanoic acid and L-alpha-aminooxy-phenylpropionic acid
Names used: TAA1